# voltage-dependent calcium channel gamma-like subunit
KEGG ortholog K28852
Symbol: TMEM37

## Genes in model organisms
Homo sapiens (human): TMEM37
